Protein: NLRP3 (NLR family pyrin domain containing 3)
Species: Homo sapiens
Database: PhosphoSitePlus regulatory sites
Protein type: Inhibitor
UniProt: Q96P20

Modified sites with a known effect (9):
- S5 phosphorylation: ___MKMAsTRCKLAR | function: protein stabilization; molecular association, regulation; protein conformation; activity, inhibited | process: signaling pathway regulation | protein binding: NLRP3 (disrupted); PYCARD (disrupted) | note: inhibits ubiquitination, inhibits NLRP3 oligomerization | PMID 28465465; 32929041
- S198 phosphorylation: GKTKTCEsPVSPIKM | domain FISNA | function: activity, induced; molecular association, regulation; ubiquitination; protein conformation | protein binding: ASCC1 (induced) | note: deubiquitination;  assembly of NLRP3 oligomers; inflammasome activation | PMID 28943315
- S295 phosphorylation: HKIVRKPsRILFLMD | domain NACHT | function: activity, inhibited | PMID 27548431
- K324 ubiquitylation: PLCTDWQkAERGDIL | function: activity, induced; molecular association, regulation | protein binding: NEK7 (induced); NLRP3 (induced) | note: NLRP3 inflammasome activation. NLRP3 self-oligomerization | PMID 37575012
- K430 ubiquitylation: KQQMESGkSLAQTSK | function: activity, induced; molecular association, regulation | protein binding: NEK7 (induced); NLRP3 (induced) | note: NLRP3 inflammasome activation. NLRP3 self-oligomerization | PMID 37575012
- K496 ubiquitylation: LRNHGLQkADVSAFL | domain NOD2_WH | function: protein degradation | PMID 32929041
- T659 phosphorylation: KIEINLStRMDHMVS | function: activity, induced; molecular association, regulation | protein binding: NEK7 (induced) | note: increased pro-IL-1? maturation; induce inflammasome activation | PMID 33432150
- S806 phosphorylation: KLVELDLsDNALGDF | domain LRR_6 | function: molecular association, regulation | protein binding: NEK7 (disrupted); BRCC3 (disrupted) | note: induces deubiquitination | PMID 34615873
- Y861 phosphorylation: SHSLTRLyVGENALG | function: activity, inhibited | note: reduced IL-1B secretion, regulates inflammasome activation | PMID 27043286
